Reaction: H2O + 4-Aminobenzoyl glutamate <-> Glutamate + 4-Aminobenzoate (SABIO-RK)

Escherichia coli: In linear amides (EC 3.5.1), abgA (P77357), abgB (P76052), abgA (P77357). Source: Purification and characterization of the folate catabolic enzyme p-aminobenzoyl-glutamate hydrolase from Escherichia coli (PMID 20190044).
  H2O + 4-Aminobenzoyl glutamate => Glutamate + 4-Aminobenzoate
  H2O + 4-Aminobenzoyl glutamate => 4-Aminobenzoate + Glutamate
  4-Aminobenzoyl glutamate + H2O => Glutamate + 4-Aminobenzoate